Organism: Mus musculus

Ligands in cell-cell communication lists:
Icam1 (Intercellular adhesion molecule 1): listed by Cain 2020, CellChatDB v2, CellTalkDB, ConnectomeDB2025, Ding 2016, NicheNet v1, OmniPath ligrecextra, Skelly 2018; ICAM signalling; cell-cell contact; inferred from the human pair; stimulation; PMID 23602662, 12112684, 7779165, 11353828, 15728350, 22956999, 16595626, 16189514, 12526797, 11786177, 29997244, 14507735, 12208882, 11279101, 16354667
Icam5 (Intercellular adhesion molecule 5): listed by Cain 2020, CellTalkDB, ConnectomeDB2025, LIANA mouse consensus, NicheNet v1, OmniPath ligrecextra, Skelly 2018; inferred from the human pair; stimulation; PMID 18691975, 10741396, 8995416
Icam2 (Intercellular adhesion molecule 2): listed by Cain 2020, CellTalkDB, ConnectomeDB2025, NicheNet v1, OmniPath ligrecextra, Skelly 2018; inferred from the human pair; stimulation; PMID 2051027, 11353828, 15023143, 15728350
Icam4 (Intercellular adhesion molecule 4): listed by Cain 2020, ConnectomeDB2025, LIANA mouse consensus, NicheNet v1, OmniPath ligrecextra, Skelly 2018; inferred from the human pair; stimulation; PMID 15355350, 10846180
Lyz1 (Lysozyme C-1): listed by Cain 2020, LIANA mouse consensus, OmniPath ligrecextra; PMID 32196115
F11r (Junctional adhesion molecule A): listed by ConnectomeDB2025, NicheNet v1; inferred from the human pair; PMID 11812992, 15528364
Lyz2 (Lysozyme C-2): listed by LIANA mouse consensus, OmniPath ligrecextra; PMID 32196115
Edil3 (EGF-like repeat and discoidin I-like domain-containing protein 3): listed by ConnectomeDB2025; PMID 19008446
Esm1 (Endothelial cell-specific molecule 1): listed by Yuzwa 2016
Isg15 (Ubiquitin-like protein ISG15): listed by ConnectomeDB2025; PMID 29100055
Itgb2 (Integrin beta-2): listed by NicheNet v1; predicted
Jam3 (Junctional adhesion molecule C): listed by CellTalkDB; PMID 29282280
Ptprc (Receptor-type tyrosine-protein phosphatase C): listed by NicheNet v1; predicted
Tln1 (Talin-1): listed by CellTalkDB; PMID 22431571, 22075696

Receptor: Itgal
Protein name: Integrin alpha-L